FMR1-AS1 (Homo sapiens): relations recorded in Comparative Toxicogenomics Database

FMR1-AS1 is affected by aflatoxin B1 [PMID 27153756]; propanal [PMID 26079696]; sodium arsenite [PMID 29301061].